VPS28 (SGD:S000005986)
Organism: Saccharomyces cerevisiae S288C
Type: Gene Ontology causal activity model

Annotated activities:
- VPS28 acts in ATP export [mutant phenotype: PMID 26585826]
- VPS28 acts in protein targeting to vacuole [mutant phenotype: PMID 11511343]
- VPS28 acts in protein targeting to membrane [mutant phenotype: PMID 11511343]
- VPS28 has protein-containing complex binding [direct assay: PMID 17215868]
- VPS28 has protein-containing complex binding; input VPS36 [physical interaction: PMID 17215868]
Other statements:
- VPS28 (located in cytosol) [high throughput direct assay: PMID 26928762]
- VPS28 (located in endosome) [direct assay: PMID 11511343]
- VPS28 (part of ESCRT I complex) [physical interaction: PMID 11511343]